OptFlux repository model iAL1006: Lysine metabolism
Organism: an organism that the file does not name
10 reactions and 10 genes.

reaction | equation | compartment | EC | gene rule | PMID
L-aspartate-4-semialdehyde hydro-lyase (adding pyruvate and cyclizing) | pyruvate_C3H4O3 + L-aspartate 4-semialdehyde_C4H7NO3 -> 2 H2O_H2O + (S)-2,3-dihydrodipicolinate_C7H7NO4 | cytosol | 4.2.1.52 | Pc21g18900 | -
L-2-aminoadipate-6-semialdehyde:NADP+ 6-oxidoreductase | H2O_H2O + L-2-aminoadipate 6-semialdehyde_C6H11NO3 + NADP(+)_C21H28N7O17P3 -> L-2-aminoadipate_C6H11NO4 + NADPH_C21H30N7O17P3 | cytosol | 1.2.1.31 | Pc22g06310 | -
alpha-aminoadipate reductase | L-2-aminoadipate_C6H11NO4 + ATP_C10H16N5O13P3 + NADPH_C21H30N7O17P3 -> L-2-aminoadipate 6-semialdehyde_C6H11NO3 + AMP_C10H14N5O7P + NADP(+)_C21H28N7O17P3 + diphosphate_H4O7P2 | cytosol | 1.2.1.31 | Pc22g06310 | -
N6-(L-1,3-dicarboxypropyl)-L-lysine:NADP+ oxidoreductase | L-2-aminoadipate 6-semialdehyde_C6H11NO3 + L-glutamate_C5H9NO4 + NADPH_C21H30N7O17P3 <-> H2O_H2O + NADP(+)_C21H28N7O17P3 + L-saccharopine_C11H20N2O6 | cytosol | 1.5.1.10 | Pc22g05800 | -
N6-(L-1,3-dicarboxypropyl)-L-lysine:NAD+ oxidoreductase (L-lysine-forming) | L-lysine_C6H14N2O2 + NADH_C21H29N7O14P2 + 2-oxoglutarate_C5H6O5 <-> H2O_H2O + NAD(+)_C21H27N7O14P2 + L-saccharopine_C11H20N2O6 | cytosol | 1.5.1.7 | Pc18g01240 or Pc22g05800 | -
homoisocitrate hydro-lyase | H2O_H2O + but-1-ene-1,2,4-tricarboxylate_C7H8O6 <-> homoisocitrate_C7H10O7 | mitochondria | 4.2.1.36 | Pc16g06870 | -
(1R,2S)-1-hydroxybutane-1,2,4-tricarboxylate:NAD+ oxidoreductase (decarboxylating) | NAD(+)_C21H27N7O14P2 + homoisocitrate_C7H10O7 -> NADH_C21H29N7O14P2 + CO2_CO2 + 2-oxoadipate_C6H8O5 | mitochondria | 1.1.1.87 | Pc18g05890 | -
L-2-aminoadipate:2-oxoglutarate aminotransferase | L-glutamate_C5H9NO4 + 2-oxoadipate_C6H8O5 <-> L-2-aminoadipate_C6H11NO4 + 2-oxoglutarate_C5H6O5 | mitochondria | 2.6.1.39 | Pc16g13110 or Pc12g12140 | -
acetyl-CoA:2-oxoglutarate C-acetyltransferase (thioester-hydrolysing, carboxymethyl forming) | H2O_H2O + acetyl-CoA_C23H38N7O17P3S + 2-oxoglutarate_C5H6O5 -> coenzyme A_C21H36N7O16P3S + homocitrate_C7H10O7 | mitochondria | 2.3.3.14 | Pc22g13190 | -
methylcitrate dehydratase | H2O_H2O + but-1-ene-1,2,4-tricarboxylate_C7H8O6 <-> homocitrate_C7H10O7 | mitochondria | 4.2.1.79, 4.2.1.36 | Pc20g13350 | -

Genes: Pc22g06310, Pc21g18900, Pc18g01240, Pc22g05800, Pc16g13110, Pc12g12140, Pc18g05890, Pc16g06870, Pc20g13350, Pc22g13190